Depp1 (MGI:MGI:1918730)
Organism: Mus musculus
Type: Gene Ontology causal activity model

Annotated activities:
- Depp1 has no recorded molecular function [no data found: GO_REF:0000015]
Other statements:
- Depp1 (located in mitochondrion) [high throughput direct assay: PMID 18614015]